Relations of Homo sapiens SI in PathBank, through Pathway Commons
These relations were computed from reaction records, so a cited paper may support only one of the underlying steps.

SI catalyses a step that precedes the step catalysed by GALM [PMID 807575, 12753898].